MNXR136394: tetra-mycolyl-hexaarabinose-synthesis

Reaction: Tetramycolyl hexaarabinoside (tdm2 + tdm4 + tre) (Mtb) + 2 H2O = alpha,alpha-trehalose + Trehalose dimycolate (alpha mycolate + methoxymycolate)
Not balanced or not checked.
Compounds:
- Tetramycolyl hexaarabinoside (tdm2 + tdm4 + tre) (Mtb) (MNXM13014; biggM:tmha5)
- H2O (WATER; mnx:WATER), H2O, charge 0, SMILES [H]O[H]
- alpha,alpha-trehalose (MNXM1364185; chebi:16551), C12H22O11, charge 0, SMILES OC[C@H]1O[C@H](O[C@H]2O[C@H](CO)[C@@H](O)[C@H](O)[C@H]2O)[C@H](O)[C@@H](O)[C@@H]1O
- Trehalose dimycolate (alpha mycolate + methoxymycolate) (MNXM3107; biggM:tdm4)

The same reaction in each source database:
- ModelSEED rxn10749 (tetra-mycolyl-hexaarabinose-synthesis; TMHAS5; trehalose dimycolate synthesis): TRHL + trehalose dimycolate (alpha mycolate+methoxymycolate) = 2 H2O + tetramycolyl hexaarabinoside (tdm2+tdm4+tre) (Mtb)
